Causal activity model. Organism: Mus musculus.

1. activity of Abcg2 [PMID 18787193]
   is causally upstream of or within embryonic heart tube development [PMID 18787193]

2. activity of Abcb1a [PMID 18787193]
   is causally upstream of or within adult heart development [PMID 18787193]

3. activity of Abcb1b [PMID 18787193]
   is causally upstream of or within adult heart development [PMID 18787193]

4. activity of Abcg2 [PMID 18787193]
   is causally upstream of or within cardiac cell fate specification [PMID 18787193]

5. activity of Abcg2 [PMID 18787193]
   is causally upstream of or within step 6 (cell population proliferation) [PMID 18787193]

6. cell population proliferation
   cardiac side population cell

7. activity of Abcg2 [PMID 18787193]
   is causally upstream of or within cell death [PMID 18787193]

8. activity of Abcg2 [PMID 18787193]
   is causally upstream of or within cardiac muscle cell differentiation [PMID 18787193]

9. activity of Abcb1a [PMID 18787193]
   is causally upstream of or within export across plasma membrane [PMID 18787193]

10. activity of Abcb1b [PMID 18787193]
   is causally upstream of or within export across plasma membrane [PMID 18787193]
Other statements:
- Abcg2
- cardiac muscle cell differentiation
- molecular_function

Gene products: Abcb1a, Abcb1b, Abcg2

Model: Abcg2, Abcb1a. Abcb1b mouse PMID:18787193